MNXR202150: reaction in the MetaNetX namespace

Reaction: 2 5'-deoxyadenosine + a macrocyclic archaeaol phospholipid + A + 2 L-methionine = AH2 + 2 S-adenosyl-L-methionine + a 2,3-di-O-phytanyl-sn-glycerophospholipid
Not balanced or not checked.
Compounds:
- 5'-deoxyadenosine (MNXM1103313; chebi:17319), C10H13N5O3, charge 0, SMILES C[C@H]1O[C@@H](N2C=NC3=C2N=CN=C3N)[C@H](O)[C@@H]1O
- a macrocyclic archaeaol phospholipid (MNXM1561224; chebi:194023), C43H85O6P*, charge -1, SMILES [*]OP(=O)([O-])OC[C@@H]1COCC[C@H](C)CCC[C@H](C)CCC[C@H](C)CCCC(C)CCC(C)CCC[C@@H](C)CCC[C@@H](C)CCC[C@@H](C)CCO1
- A (MNXM35; chebi:13193), H4*, charge 0, SMILES [H][*]([H])([H])[H]
- L-methionine (MNXM738804; chebi:57844), C5H11NO2S, charge 0, SMILES CSCC[C@H]([NH3+])C(=O)[O-]
- AH2 (MNXM1105763; chebi:17499), H4*, charge 0, SMILES [H][*]([H])([H])[H]
- S-adenosyl-L-methionine (MNXM1363767; chebi:59789), C15H23N6O5S, charge 1, SMILES C[S+](CC[C@H]([NH3+])C(=O)[O-])C[C@H]1O[C@@H](N2C=NC3=C2N=CN=C3N)[C@H](O)[C@@H]1O
- a 2,3-di-O-phytanyl-sn-glycerophospholipid (MNXM1561225; chebi:194024), C43H87O6P*, charge -1, SMILES [*]OP(=O)([O-])OC[C@H](COCC[C@H](C)CCC[C@H](C)CCC[C@H](C)CCCC(C)C)OCC[C@H](C)CCC[C@H](C)CCC[C@H](C)CCCC(C)C

The same reaction in each source database:
- Rhea 74687: a 2,3-di-O-phytanyl-sn-glycerophospholipid + AH2 + 2 S-adenosyl-L-methionine = a macrocyclic archaeaol phospholipid + 2 5'-deoxyadenosine + 2 L-methionine + A + 2 H(+)
